JUN (Jun proto-oncogene, AP-1 transcription factor subunit) (part 1 of 4)
Homo sapiens, CollecTRI2

Regulator class: DNA-binding transcription factor
Content: signed links from curated resources and from text mining of abstracts (ExTRI2); counts in brackets are statements of an increase or a decrease

Activated targets (1066):
- SIRT3: ExTRI2 (3 up, 0 down); PMID 19714312, 29859240, 26422756
- SREBF1: ExTRI2; PMID 34808393
- FER: ExTRI2; PMID 10607902
- IFNA4 (interferon alpha 4): ExTRI2 (2 up, 0 down); PMID 36638664, 27267461
- NAMPT: ExTRI2, TRRUST (3 up, 0 down); PMID 16701870
- SNCG: ExTRI2, NTNU Curated (12 up, 0 down); PMID 11526506, 12072430, 16989287, 10412766, 24040069
- DCBLD2 (discoidin, CUB and LCCL domain containing 2): ExTRI2; PMID 33808696
- MYOG: ExTRI2, GEREDB, NTNU Curated (3 up, 2 down); PMID 1325437, 8264634, 8398078, 11753683, 8954080
- COL6A1 (collagen type VI alpha 1 chain): ExTRI2, TFactS (2 up, 0 down); PMID 9880558, 33391546
- NFATC3: ExTRI2 (4 up, 0 down); PMID 17108007
- SFTPD (surfactant protein D): ExTRI2; PMID 25843005, 10915785
- SPRR3: ExTRI2, TRRUST, DoRothEA_A (6 up, 0 down); PMID 9889002, 24796531, 30073865
- GOT1: ExTRI2; PMID 23532846
- ANGPT2: ExTRI2 (6 up, 0 down); PMID 17287278, 20887338, 27686285, 22289349, 12368225
- MAP2K7: ExTRI2; PMID 26734995
- MIR5188: ExTRI2 (5 up, 0 down); PMID 31695788, 32902145, 31604679
- H2AX: ExTRI2; PMID 37304377
- CCR4: ExTRI2 (3 up, 0 down); PMID 18071306, 19374191, 22493372
- CCL5 (C-C motif chemokine ligand 5): ExTRI2, TRRUST, TFactS, CytReg, GEREDB, DoRothEA_A (36 up, 0 down); PMID 11413310, 10760799, 26096887, 19828633, 7513046, 24658403, 30841931, 10075858 and 16 more
- EPHX2: ExTRI2, NTNU Curated (6 up, 0 down); PMID 17495027, 36035373, 29295935
- IL1A: ExTRI2, HTRI, TRRUST, CytReg, NTNU Curated, DoRothEA_A (20 up, 0 down); PMID 8688489, 19299558, 14679213, 24613204, 8939459, 10998154, 8027056, 25548221 and 12 more
- WIPF1: ExTRI2; PMID 36935496
- GLO1: ExTRI2; PMID 26784015
- GPT: ExTRI2 (2 up, 0 down); PMID 23532846
- ABCB4: ExTRI2; PMID 18474546
- SAG: ExTRI2; PMID 17440073
- MIR190A: ExTRI2 (2 up, 0 down); PMID 33926470, 31401412
- AHSG: ExTRI2; PMID 24504099, 17889958
- SPATA12: ExTRI2, NTNU Curated (9 up, 0 down); PMID 22981541, 24205157, 29467887
- SELP: ExTRI2; PMID 20034466
- MAP4K1: ExTRI2; PMID 8824585
- IL17A: ExTRI2, CytReg (5 up, 1 down); PMID 22983707, 21600798, 29385629, 18701084, 36932385, 24308966, 22617429
- HLA-DRB4: ExTRI2; PMID 34360606
- FAP: ExTRI2; PMID 36825204
- GLS: ExTRI2, SIGNOR (6 up, 0 down); PMID 28111979, 27089238, 31556968, 32831293
- TP73 (tumor protein p73): ExTRI2, TRRUST (6 up, 0 down); PMID 15302867, 26759239, 19018094
- TREX1: ExTRI2, NTNU Curated (6 up, 0 down); PMID 20511593, 37474626, 23578789, 21239708
- PRL: ExTRI2, TFactS, GEREDB, NTNU Curated (15 up, 6 down); PMID 8663380, 15231872, 8114693, 9278255, 9717847, 10810308, 9178758, 17240357 and 10 more
- CYP2B6: ExTRI2 (3 up, 0 down); PMID 7629150, 8885243, 22484313
- RASA1: GEREDB; PMID 10712588
- CXCL3: ExTRI2 (19 up, 2 down); PMID 22384232, 14597166, 12914794, 15666090, 15829306, 19336001, 35964097, 35966011 and 7 more
- ITGB6: ExTRI2 (3 up, 0 down); PMID 21303922
- JAM3: ExTRI2; PMID 35768842
- MAPK13: ExTRI2; PMID 23878395
- RCAN1: ExTRI2, SIGNOR, GEREDB (7 up, 0 down); PMID 18641051, 28712932
- SERPINA1: ExTRI2 (3 up, 0 down); PMID 32723872, 28073160
- IFI16: ExTRI2, GEREDB (3 up, 0 down); PMID 17339605, 18374989, 12682910
- CRYGB: TFactS
- DCN: ExTRI2, TRRUST (2 up, 3 down); PMID 8798756, 32072402, 9089489
- DDIT3: ExTRI2, TRRUST, TFactS, SIGNOR, DoRothEA_A (44 up, 0 down); PMID 22622069, 19299913, 10748108, 8670069, 31025089, 30864718, 11811998, 18006442 and 14 more
- NFATC4: NTNU Curated; PMID 17108007
- ALDH1A1: ExTRI2 (4 up, 0 down); PMID 22740640, 31966823, 24577091
- MTHFR: ExTRI2, GEREDB (4 up, 0 down); PMID 18065414
- FTMT: ExTRI2; PMID 9446612
- TNPO1 (transportin 1): ExTRI2; PMID 30008976
- PTGS2: ExTRI2, HTRI, TRRUST, TFactS, GEREDB, NTNU Curated, DoRothEA_A (290 up, 22 down); PMID 12057991, 15772294, 18294142, 9620167, 11278336, 16339564, 17556653, 20237399 and 234 more
- TYR: ExTRI2; PMID 7592642
- ITGAX: ExTRI2, HTRI, TRRUST, TFactS, NTNU Curated, DoRothEA_A (19 up, 0 down); PMID 8649405, 8649434, 22990073, 12576324, 8631910, 9250811, 8621914, 9295016 and 4 more
- CEMIP: ExTRI2 (3 up, 0 down); PMID 22970280, 37313693
- WEE1: ExTRI2, NTNU Curated (3 up, 3 down); PMID 11500387, 26497679, 32341033, 14534529
- NPY: ExTRI2, TRRUST, TFactS, GEREDB, NTNU Curated, DoRothEA_A (3 up, 1 down); PMID 8036020, 17081520, 8123590, 12760745, 17868324, 9572272, 10854907, 24108115
- MAPK9: ExTRI2; PMID 12743126
- CALCA: ExTRI2 (3 up, 0 down); PMID 17481780, 29216010
- PRDM1: ExTRI2, NTNU Curated (7 up, 1 down); PMID 12165517, 19237549, 22438909, 35185556, 23054396, 15944271, 18554885, 25288397
- GSTA1: ExTRI2; PMID 16786188
- CBR1: ExTRI2 (8 up, 0 down); PMID 31624724, 28402256, 27651263, 31950025, 27522468, 22719067
- TAGLN: ExTRI2; PMID 12582250
- SERPINB7: ExTRI2; PMID 14586725
- MAP3K13: ExTRI2; PMID 21203929
- MAFG: ExTRI2; PMID 29733835
- RGN: ExTRI2 (4 up, 0 down); PMID 15702226, 20936536, 11006072, 21431902, 8979263
- SLC40A1: ExTRI2; PMID 20727382
- INHBA: ExTRI2; PMID 33119185
- XRCC1: ExTRI2 (3 up, 0 down); PMID 22266871, 24793792
- MIR16-2: ExTRI2; PMID 25724494
- XYLT1: ExTRI2, NTNU Curated (5 up, 1 down); PMID 19762916, 23223231, 25476526, 30685487
- PRSS3: ExTRI2; PMID 37395651
- EGF: ExTRI2 (2 up, 0 down); PMID 37015904, 20852630, 1406636
- KRT17: ExTRI2, GEREDB (2 up, 0 down); PMID 9495317, 23559854
- DEFB103B: ExTRI2, GEREDB (16 up, 0 down); PMID 19734018, 19523197, 26417692, 20875690, 20970965, 19925780, 21233274, 20615218 and 3 more
- CCL23 (C-C motif chemokine ligand 23): ExTRI2; PMID 17368823
- NELFE: ExTRI2; PMID 8164647
- PLAUR: ExTRI2, HTRI, TRRUST, TFactS, NTNU Curated, DoRothEA_A (70 up, 4 down); PMID 17510314, 11234878, 16893520, 10471035, 8761947, 15963460, 15040011, 20736951 and 32 more
- TLN2: ExTRI2; PMID 33926470
- CEBPE: ExTRI2; PMID 25753223
- TNF: ExTRI2, TRRUST, TFactS, CytReg, NTNU Curated, DoRothEA_A (163 up, 6 down); PMID 10318823, 10688670, 10748079, 10913190, 7896795, 9566900, 10754326, 12759366 and 140 more
- CCNB1 (cyclin B1): ExTRI2; PMID 28341744
- ALOX5: ExTRI2 (3 up, 0 down); PMID 23539630, 17333352
- GNA12 (G protein subunit alpha 12): ExTRI2 (2 up, 0 down); PMID 28394299
- GP1BA: ExTRI2; PMID 24326074
- VCAN: ExTRI2, NTNU Curated (3 up, 1 down); PMID 19269971, 24240681, 35559742
- CD14: ExTRI2 (13 up, 0 down); PMID 10799905, 10768925, 17203216, 18180316, 12482856, 10854787, 27191968
- MMP11: ExTRI2, NTNU Curated (3 up, 0 down); PMID 11978551, 10449779, 7657606
- MAP1LC3A: ExTRI2; PMID 21943220, 25327736
- BIK: ExTRI2 (3 up, 0 down); PMID 14767471
- TRPM3: ExTRI2; PMID 26493679
- TRPM6: ExTRI2 (3 up, 0 down); PMID 19937979, 30241394
- HOXC10: ExTRI2; PMID 32206125
- TGFB1: ExTRI2, TFactS, SIGNOR, CytReg, NTNU Curated, DoRothEA_A (128 up, 9 down); PMID 10843986, 23936544, 12794825, 23437118, 16365456, 15546613, 22429882, 8264664 and 97 more
- CALCB: ExTRI2, NTNU Curated (2 up, 0 down); PMID 17481780
- SLC7A2 (solute carrier family 7 member 2): ExTRI2; PMID 20430034
- FGF2: ExTRI2, NTNU Curated (19 up, 1 down); PMID 11281649, 23331079, 9456251, 7622586, 8700161, 7499402, 19524937, 10862759 and 3 more
- CCL2: ExTRI2, TRRUST, TFactS, CytReg, NTNU Curated, DoRothEA_A (122 up, 5 down); PMID 18443042, 23583295, 14752027, 19299558, 18024959, 26554515, 12787135, 31630418 and 83 more
- CAMP: ExTRI2 (2 up, 1 down); PMID 30782145, 28872665, 7907782, 21757709
- PSEN1: NTNU Curated; PMID 18374905
- MYB: ExTRI2, TRRUST, TFactS, GEREDB, DoRothEA_A (8 up, 0 down); PMID 1527086, 8670250, 12475180, 9362453, 19374191
- GNRHR (gonadotropin releasing hormone receptor): ExTRI2, TFactS, NTNU Curated, DoRothEA_A (15 up, 4 down); PMID 12947046, 12145309, 12644302, 8090607, 12586760, 11014215, 10194763, 12943993 and 3 more
- LOXL3: ExTRI2; PMID 21546528
- ID1: ExTRI2; PMID 26858249
- LORICRIN: TRRUST; PMID 12200429
- CYP1A1: ExTRI2 (3 up, 1 down); PMID 18078826, 18598758, 34171359, 8632766
- IGFBP1: ExTRI2, GEREDB (3 up, 1 down); PMID 10375014, 23942851, 11134330
- NTS: ExTRI2, TRRUST, GEREDB, NTNU Curated, DoRothEA_A (7 up, 2 down); PMID 7791794, 7476995, 11093935, 21508335, 1436492, 28477138, 9288121
- PRDX1: NTNU Curated (2 up, 0 down); PMID 12960165
- SEMA3A: ExTRI2 (3 up, 0 down); PMID 31945349
- NEIL1: ExTRI2, TRRUST (2 up, 0 down); PMID 16118226
- TSPO: ExTRI2 (9 up, 0 down); PMID 31536603, 20469933, 30412797, 20600583, 37640701, 18975922
- IGFBP4: ExTRI2, NTNU Curated (2 up, 0 down); PMID 14767471, 7679899
- ABCC3: ExTRI2 (3 up, 0 down); PMID 23747343
- GAB2: ExTRI2 (2 up, 0 down); PMID 28722233, 7734293
- PDYN: ExTRI2, GEREDB (6 up, 0 down); PMID 9037530, 9473689, 8087422, 1901718, 17559549, 21338584, 9221929, 8294905 and 5 more
- CEBPA: ExTRI2; PMID 29875371
- CHD4: ExTRI2; PMID 31834931
- UGT2B15: ExTRI2, HTRI, TRRUST, DoRothEA_A (6 up, 0 down); PMID 19487245, 38136265
- MAP3K8: ExTRI2; PMID 36351895
- OLIG2: ExTRI2; PMID 30322923
- PDGFB: ExTRI2; PMID 7578260
- LGALS3: ExTRI2, TRRUST, NTNU Curated (7 up, 0 down); PMID 16285957, 12788225, 31850346, 25253153, 34763342
- EZH2: ExTRI2, TRRUST; PMID 23116973
- UPP1: ExTRI2, NTNU Curated; PMID 12874036, 36850002, 16537893
- MUC2: ExTRI2, GEREDB (6 up, 3 down); PMID 20198339, 16285957, 15754327, 25890193, 19228118, 31407897, 16227528
- F2R: NTNU Curated; PMID 21966428
- ADD1: ExTRI2; PMID 26279304
- RAP1A: ExTRI2; PMID 31401046
- ASPRV1: ExTRI2; PMID 20237492, 16565508
- HRK: ExTRI2 (8 up, 0 down); PMID 17428807, 19629134, 23580416, 12818176, 16524368
- IL18R1 (interleukin 18 receptor 1): ExTRI2 (2 up, 0 down); PMID 15860756, 25108227
- ANGPT1: ExTRI2; PMID 15694363
- FN1: ExTRI2, NTNU Curated (51 up, 4 down); PMID 11052809, 11896591, 23744703, 24342046, 9756884, 10325245, 21479385, 10421838 and 32 more
- THBD: ExTRI2; PMID 20472895
- NFKBIA: ExTRI2 (7 up, 0 down); PMID 8700518, 12878589, 7636983, 9834092, 12832416
- MMP2: ExTRI2, TRRUST, GEREDB, NTNU Curated, DoRothEA_A (84 up, 5 down); PMID 15777790, 19268464, 14767528, 11414701, 17116726, 19940138, 16000878, 25316568 and 70 more
- CLDN2: ExTRI2, NTNU Curated (5 up, 0 down); PMID 22546605, 24662742
- CSF1R: ExTRI2, GEREDB (2 up, 0 down); PMID 9988737, 28760770, 23383005, 19528235
- KLK2: ExTRI2; PMID 9867253
- STARD10: ExTRI2; PMID 30611309
- FOXP1: ExTRI2 (2 up, 0 down); PMID 33716296
- SCLY: ExTRI2; PMID 23811004, 16874457
- DLK1: ExTRI2 (4 up, 0 down); PMID 34229599
- KRT18: ExTRI2 (10 up, 0 down); PMID 7526151, 9756890, 23267770, 1581607, 7521841, 9034603, 1696235, 10352021
- SCG2: ExTRI2 (2 up, 0 down); PMID 18239671, 1468571, 26378181
- CYP1A2: ExTRI2, TRRUST, GEREDB (3 up, 0 down); PMID 12135113, 11487095, 10620351, 9630449
- NECTIN2: ExTRI2, NTNU Curated, Pavlidis2021 (3 up, 0 down); PMID 16250013, 37119763
- PARP1: ExTRI2; PMID 36498926
- BCL2A1 (BCL2 related protein A1): ExTRI2, TFactS (2 up, 0 down); PMID 10635, 12665576, 14519145, 21624464
- CCK: ExTRI2, TRRUST, TFactS (4 up, 0 down); PMID 1360635, 10613, 8453059, 8561897, 10960361, 9075736
- PON3: ExTRI2; PMID 27923688
- TWIST1: ExTRI2 (3 up, 0 down); PMID 23393199, 12702582
- ADAM10: ExTRI2; PMID 23546882, 15519686
- CSTB: ExTRI2; PMID 10441345
- ISL1: ExTRI2; PMID 25070240
- COL11A2: ExTRI2; PMID 24793792
- NACA2: ExTRI2; PMID 12450217
- AGT: ExTRI2, NTNU Curated (12 up, 0 down); PMID 18309110, 19220857, 19211927, 30529618, 1531616, 18083124, 17214612
- CYGB: ExTRI2 (2 up, 0 down); PMID 19203999, 28916723
- ITPR1: ExTRI2 (3 up, 0 down); PMID 22686291, 23597509, 25430056
- TKT: ExTRI2, NTNU Curated (2 up, 0 down); PMID 8489245, 2176152
- UBE2M: ExTRI2; PMID 29932898
- HDAC1: ExTRI2; PMID 29477655
- PPM1D: ExTRI2, NTNU Curated (7 up, 0 down); PMID 20093361
- PDLIM7: ExTRI2; PMID 9445037, 15949416
- KRT13: ExTRI2; PMID 12476419
- IL23A: ExTRI2, TRRUST, CytReg (20 up, 1 down); PMID 17569750, 22904313, 19592489, 33724710, 22688014, 21987655, 21145111, 34227806 and 1 more
- GADD45A: ExTRI2 (3 up, 1 down); PMID 25469469, 16973625, 28886730, 17084916, 21739277, 8603754
- TBX3: ExTRI2 (2 up, 0 down); PMID 20942798
- KRT1: ExTRI2 (3 up, 0 down); PMID 7510286, 18849344, 15787816, 9159190
- LCN2: ExTRI2 (6 up, 0 down); PMID 34712224, 23381626, 22514649, 24149112, 32712458
- TGM1: ExTRI2, TFactS, NTNU Curated (7 up, 1 down); PMID 10974538, 9424084, 32222473, 15061870, 36904025, 15844632
- IL33: ExTRI2 (3 up, 0 down); PMID 35776887, 20405148, 19996325, 33420223
- NQO1: ExTRI2, HTRI, TRRUST, TFactS, GEREDB, NTNU Curated, DoRothEA_A (13 up, 3 down); PMID 9058597, 11035254, 8004128, 8375015, 8065332, 20833713, 12818361, 18752316 and 3 more
- TNC: ExTRI2, TRRUST, DoRothEA_A (4 up, 0 down); PMID 9154819, 30190333, 21996678
- SREBF2: ExTRI2 (3 up, 0 down); PMID 33677747, 31766415
- NOS2: ExTRI2, TRRUST, NTNU Curated, DoRothEA_A (128 up, 15 down); PMID 12788789, 9776360, 14962367, 10848596, 11741294, 17940019, 19135542, 24239652 and 113 more
- CX3CL1: ExTRI2, CytReg, GEREDB (11 up, 0 down); PMID 25040843, 12631113, 23086480, 20034466, 24362517
- MAPK1: ExTRI2; PMID 12438359
- PSORS1C2: ExTRI2 (6 up, 1 down); PMID 7592861, 10501656, 9315102
- MIR135B: ExTRI2 (2 up, 0 down); PMID 24631529
- MIR589: ExTRI2; PMID 30012200
- TNFRSF11B (TNF receptor superfamily member 11b): ExTRI2, TFactS, GEREDB (5 up, 9 down); PMID 19702951, 26751951, 15312241, 35060690, 17516544, 23754489
- AICDA: ExTRI2 (2 up, 0 down); PMID 21169521
- NOX4: ExTRI2 (9 up, 1 down); PMID 22791246, 32641980, 15572675, 24560583, 31750301, 26297216, 18309110
- PON2: ExTRI2 (4 up, 0 down); PMID 23047827, 15544923, 23743621
- CYP27A1: ExTRI2 (2 up, 0 down); PMID 21134350
- CXCL9: CytReg; PMID 19299558
- RBFOX2: ExTRI2 (7 up, 0 down); PMID 16051824, 15047839, 19939924
- AP2B1: ExTRI2 (2 up, 0 down); PMID 12433834
- PLK1 (polo like kinase 1): ExTRI2; PMID 36793862
- NRP1: ExTRI2; PMID 12577308
- LAMC2: ExTRI2, NTNU Curated (4 up, 0 down); PMID 10749670, 33536206, 12519076
- CCL4: ExTRI2, TFactS, CytReg, NTNU Curated, DoRothEA_A (11 up, 2 down); PMID 19299558, 18789903, 30964608, 31546972, 17011161, 20952681, 16443828
- SESN2 (sestrin 2): ExTRI2, NTNU Curated (11 up, 0 down); PMID 22982090, 24838122, 34765085, 25637945, 32505836, 18344994, 30258193, 27171279
- FABP2: NTNU Curated; PMID 20145251
- PEG3 (paternally expressed 3): ExTRI2 (2 up, 0 down); PMID 10918598
- PLAT (plasminogen activator, tissue type): ExTRI2, TRRUST, NTNU Curated, DoRothEA_A (5 up, 0 down); PMID 1963081, 9851700, 18982462, 26478151, 8013074, 9016559, 19825221, 28364860
- HSPB1: ExTRI2, GEREDB, NTNU Curated (6 up, 2 down); PMID 12832543, 20566634, 23639288, 19997117, 11768612
- JAML: ExTRI2; PMID 26511382
- OSM: ExTRI2, NTNU Curated (3 up, 0 down); PMID 18187666, 19652200
- CCL22: ExTRI2 (4 up, 0 down); PMID 26303640, 16094077, 14747532
- MAPK12: ExTRI2; PMID 24585635
- CRABP1: ExTRI2, NTNU Curated (2 up, 0 down); PMID 7556883
- FOSL1: ExTRI2, TRRUST, TFactS, SIGNOR, DoRothEA_A (29 up, 1 down); PMID 13679379, 15806162, 27286066, 18435914, 17082637, 20053986, 28915613, 17496887 and 21 more
- CPB2: ExTRI2, NTNU Curated (3 up, 0 down); PMID 23572161
- CCNA2: ExTRI2, NTNU Curated (6 up, 2 down); PMID 15574764, 20531301, 21029732, 9486962, 15737994, 17182846, 21069729, 23385061 and 7 more
- NFASC: ExTRI2; PMID 10229086
- CYP4B1: NTNU Curated; PMID 15048876
- ICOS: ExTRI2 (3 up, 0 down); PMID 22585681
- RACK1: ExTRI2 (2 up, 0 down); PMID 17482134, 26137143
- CD44: ExTRI2, GEREDB, NTNU Curated, DoRothEA_A (21 up, 2 down); PMID 10657993, 23226410, 20558727, 9001250, 28692045, 15923644, 9662339, 18096084 and 12 more
- NFATC1: ExTRI2, TFactS (9 up, 0 down); PMID 17627913, 29663382, 19828731, 16313345, 26138885, 34401407, 27813153, 31964469 and 2 more
- YAP1: ExTRI2 (7 up, 0 down); PMID 32934314, 27284374, 30771899, 1525853, 31610032
- FOXA1: ExTRI2; PMID 27524420
- PDPN: ExTRI2 (2 up, 0 down); PMID 26722465, 22394497, 21801875
- GPHA2: ExTRI2; PMID 10838085
- C3AR1: ExTRI2 (4 up, 0 down); PMID 16253992, 16854466, 16116202
- FHL2: ExTRI2; PMID 19925682
- SERPINF2: TFactS
- ERCC1: ExTRI2, NTNU Curated (16 up, 0 down); PMID 16426580, 10228559, 22266871, 9722577, 33164868, 9933022, 15256455, 22609303
- FGFBP1: ExTRI2, NTNU Curated (6 up, 2 down); PMID 10753873, 10871606, 12670924, 9668098, 11313920
- IL24: ExTRI2, TRRUST, CytReg, DoRothEA_A (14 up, 0 down); PMID 21357535, 10942517, 21922126, 19535621
- CTSB: ExTRI2; PMID 24103565, 8219227, 8157683
- MAPK8: ExTRI2, TRRUST (7 up, 1 down); PMID 19324081, 16397260, 15950217, 12853483, 15665513, 15355641, 28830213, 16300887 and 1 more
- CD226: ExTRI2; PMID 16887814
- SERPINB9: ExTRI2 (2 up, 0 down); PMID 12177049
- LIF: ExTRI2, NTNU Curated (4 up, 0 down); PMID 18548006, 20564184, 33429108, 16143135, 25588149
- TAC1: ExTRI2, TFactS (5 up, 0 down); PMID 36989655, 16515544, 7651619, 20007404
- TFRC: ExTRI2; PMID 1662807, 31895934
- ZNF420: ExTRI2; PMID 18460027
- BMP2: ExTRI2, GEREDB (8 up, 0 down); PMID 19009553, 18495116
- HMMR: NTNU Curated; PMID 22203674
- MIR223: ExTRI2; PMID 25753223
- BRCA1: ExTRI2, TRRUST, DoRothEA_A (6 up, 0 down); PMID 17434164, 18377656, 16229810, 16489025, 24793792, 23339184
- NANOG: ExTRI2, NTNU Curated (7 up, 0 down); PMID 23661244, 22851508, 26077647, 36387747, 23687336, 34595178, 25213759, 28249897
- PGP (phosphoglycolate phosphatase): ExTRI2 (6 up, 1 down); PMID 24088727, 31549215, 26867563, 29340044, 10369069
- PRLR: ExTRI2 (3 up, 0 down); PMID 9717847, 11266513, 9178758, 18022314, 21238538
- APP: ExTRI2, HTRI, TRRUST, NTNU Curated, DoRothEA_A (3 up, 0 down); PMID 8015372, 11677255, 8063812, 27052996, 12890557, 28111074, 9698161
- SLC38A1 (solute carrier family 38 member 1): ExTRI2, NTNU Curated (2 up, 0 down); PMID 17323379
- IRS2: ExTRI2 (3 up, 0 down); PMID 33570213, 17108143, 16707456
- RPSA: ExTRI2 (3 up, 0 down); PMID 28618937
- TPSD1: NTNU Curated (4 up, 0 down); PMID 16730810, 11157480, 11741327
- CXCR6: ExTRI2 (4 up, 0 down); PMID 16870145
- TMSB4X: ExTRI2; PMID 19405119
- OXTR (oxytocin receptor): ExTRI2, TRRUST, NTNU Curated, DoRothEA_A (9 up, 0 down); PMID 10218980, 15494465, 16569740, 16254027
- OLIG1 (oligodendrocyte transcription factor 1): ExTRI2; PMID 30322923
- TTR: ExTRI2, TFactS, NTNU Curated; PMID 7862129, 8931989, 1870969
- WNT10B (Wnt family member 10B): ExTRI2; PMID 17334647
- RUNX2: ExTRI2, TRRUST, TFactS, DoRothEA_A (6 up, 1 down); PMID 11604227, 31512358, 32198086, 28981843, 26189652, 22886425, 21325781, 24024985
- ACACA: ExTRI2; PMID 31155494
- SLC17A7: ExTRI2; PMID 23804088
- GRIN2B: ExTRI2; PMID 16313514
- HPGD: ExTRI2 (3 up, 0 down); PMID 32735936, 12914529, 10650939
- PTGDS: ExTRI2, NTNU Curated (8 up, 0 down); PMID 19181746, 15718494, 17675519
- BDNF: ExTRI2 (6 up, 1 down); PMID 26818516, 24636513, 25588149, 35550777, 16337876
- BCKDHB: ExTRI2; PMID 24704207
- COL1A1: ExTRI2 (3 up, 0 down); PMID 15133851, 35432206
- MFGE8: ExTRI2; PMID 25711369
- TCIRG1: ExTRI2, NTNU Curated; PMID 17419679, 14523594
- CPT1A: ExTRI2; PMID 37803002
- CCKAR: ExTRI2; PMID 16491099
- NR1I2: ExTRI2 (3 up, 0 down); PMID 25265064
- SNAI2: ExTRI2 (8 up, 2 down); PMID 23567973, 31481735, 19920183, 35900339, 27261462, 29416651, 33303976, 27323831 and 2 more
- ITPR3 (inositol 1,4,5-trisphosphate receptor type 3): ExTRI2 (2 up, 1 down); PMID 33214166, 9198250, 28724635
- GAL: ExTRI2 (2 up, 0 down); PMID 10385697, 29596063
- CD69: ExTRI2, GEREDB (9 up, 0 down); PMID 9580241, 12697665, 12385031, 7665567, 24670066
- CCND2: ExTRI2, DoRothEA_A (2 up, 0 down); PMID 30300583, 12145210
- NOS1: ExTRI2 (4 up, 1 down); PMID 22689746, 10686343, 10940358, 12237165, 21596101
- ACTG1: NTNU Curated; PMID 16565071
- KLK1: ExTRI2; PMID 37580010
- ENPP2: ExTRI2, NTNU Curated (3 up, 0 down); PMID 22975311, 24852265, 10702660
- CAPNS1: ExTRI2 (2 up, 0 down); PMID 18234454, 31691433
- SGK1: ExTRI2; PMID 8505283
- CCN1: NTNU Curated (2 up, 0 down); PMID 12939282, 21029732
- ITGAM: ExTRI2 (3 up, 0 down); PMID 34884889, 35819574, 15563689, 17203216
- OLR1: ExTRI2, NTNU Curated (7 up, 1 down); PMID 19330905, 22597534, 29407891, 15001526, 25556238, 35053320, 18519843, 23354398
- GDE1: ExTRI2; PMID 30753902
- NECTIN3: ExTRI2; PMID 29423656
- HMOX1: ExTRI2, GEREDB, NTNU Curated (105 up, 0 down); PMID 18689604, 15599843, 20486760, 20833713, 24755082, 8774698, 8872603, 16624973 and 76 more
- NRF1: ExTRI2 (4 up, 0 down); PMID 21233487
- IL4: ExTRI2, TFactS, CytReg, NTNU Curated (32 up, 3 down); PMID 9133600, 10772943, 21989417, 15546613, 9310836, 21454593, 12594266, 9889198 and 21 more
- KIF11: ExTRI2, NTNU Curated (3 up, 0 down); PMID 18845538
- PI3: ExTRI2 (3 up, 0 down); PMID 9377579, 11180173
- GAPDH: ExTRI2 (2 up, 0 down); PMID 12581871
- PRKCD: ExTRI2, GEREDB (5 up, 0 down); PMID 19116455
- CDX2: ExTRI2, NTNU Curated (5 up, 0 down); PMID 20351696, 9926923, 24953186
- PTX3: ExTRI2, TFactS, DoRothEA_A (10 up, 1 down); PMID 21465531, 26644796, 25797258, 18703503, 7592730, 34897684, 12832416
- SMAD7: ExTRI2, TRRUST, TFactS, NTNU Curated, DoRothEA_A (15 up, 0 down); PMID 15579469, 10843994, 29695252, 11716483
- MIR106B: ExTRI2; PMID 24292682
- NUP62: ExTRI2 (5 up, 2 down); PMID 29859240, 28938597, 34422997, 22264792, 34488443, 35545049, 9762895, 23794287
- CDK4: ExTRI2 (13 up, 3 down); PMID 19080374, 18703151, 16125882, 17374178, 22357515, 18425349, 21314641, 34959221 and 3 more
- CSF2 (colony stimulating factor 2): ExTRI2, TRRUST, TFactS, CytReg, GEREDB, NTNU Curated, DoRothEA_A (39 up, 3 down); PMID 15840658, 9862439, 9190901, 11509589, 19890352, 8524292, 12760745, 8289796 and 30 more
- LGALS1: ExTRI2 (11 up, 1 down); PMID 21300977, 18519761, 31328390, 33599733, 17670934, 37215991
- PDE4D: ExTRI2; PMID 37914699
- BCL2: ExTRI2, GEREDB, NTNU Curated (17 up, 4 down); PMID 14623928, 19335069, 17262823, 25961846, 25572464, 17026529, 28233171, 20653974 and 16 more
- SPRR1A: ExTRI2, TFactS, DoRothEA_A (3 up, 0 down); PMID 9733767
- KCNA5 (potassium voltage-gated channel subfamily A member 5): ExTRI2; PMID 11571252
- HIF1A: ExTRI2 (8 up, 1 down); PMID 25058399, 17451682, 25714020, 22406864, 33806765, 19738058, 22922347, 30310263 and 2 more
- ODC1: ExTRI2 (4 up, 1 down); PMID 7962844, 8043198, 12054494, 21874531, 8149484, 8014873, 10523861
- CNR1: ExTRI2; PMID 18287809
- CD28 (CD28 molecule): ExTRI2 (3 up, 2 down); PMID 10403485, 10092768, 21543478, 12829850, 7565783
- ADRA2C: ExTRI2 (10 up, 0 down); PMID 32407896, 37773889, 18487435
- CD33: ExTRI2 (3 up, 0 down); PMID 11781392, 11483614, 18309110
- ECM1: ExTRI2 (4 up, 0 down); PMID 9931498, 24023917, 34203279
- NFAT5: ExTRI2 (4 up, 0 down); PMID 30310263, 18056707, 29052520
- SLC9A3: ExTRI2; PMID 12027224
- TNFRSF12A: ExTRI2 (2 up, 0 down); PMID 24895120, 36690641
- CREB1: ExTRI2; PMID 15741166, 27284374
- ITGA2: ExTRI2, TFactS (2 up, 1 down); PMID 17905740, 23116973
- PCNA: ExTRI2, GEREDB (8 up, 0 down); PMID 19940138, 12485898, 7541312, 21377232, 21818553, 9883884, 12089071, 16051644
- CYCS: ExTRI2; PMID 19723051
- NR0B2: ExTRI2, TFactS, GEREDB, NTNU Curated (11 up, 2 down); PMID 19322021, 15292277, 12842887, 29666185, 28204833, 25807993
- ICAM1: ExTRI2, GEREDB, NTNU Curated, DoRothEA_A (71 up, 5 down); PMID 11356008, 12832416, 20459645, 21391218, 24667577, 10479648, 11557665, 25675437 and 53 more
- PADI3: ExTRI2, NTNU Curated (3 up, 0 down); PMID 18923650, 18952102
- PIR (pirin): ExTRI2; PMID 21801495
- CLDN18: ExTRI2; PMID 21381080, 18032479
- MMP12: ExTRI2, HTRI, TRRUST, NTNU Curated, DoRothEA_A (21 up, 3 down); PMID 12622720, 11444842, 10807873, 15702969, 22652451, 25503990, 30510777, 33958583 and 6 more
- ADH7 (alcohol dehydrogenase 7 (class IV), mu or sigma polypeptide): ExTRI2, NTNU Curated (2 up, 0 down); PMID 9703017
- CSTA: ExTRI2, HTRI, TRRUST, DoRothEA_A (2 up, 0 down); PMID 9651321, 24796531, 11451947
- ACTA1: ExTRI2, TRRUST, TFactS, DoRothEA_A (10 up, 2 down); PMID 1460048, 16598650, 24486572, 28916723, 34107237, 33806765, 31841706, 33758354
- HPGDS: ExTRI2 (5 up, 0 down); PMID 9030721, 8290267, 17263507, 20681544, 20237067
- GPER1: ExTRI2 (4 up, 0 down); PMID 22430216, 18467441, 25012984, 23274518
- AKR1B1: ExTRI2 (4 up, 0 down); PMID 18315703, 15655294, 22654757, 18056707, 30707979
- YBX1: ExTRI2; PMID 33314480
- CERS4: ExTRI2; PMID 25451689
- SOX2: ExTRI2 (2 up, 0 down); PMID 23687336, 34595178, 24396595
- LPIN1: ExTRI2; PMID 33946554
- SP3: ExTRI2, TFactS (2 up, 0 down); PMID 18342022, 16024108
- PLAU: ExTRI2, TRRUST, NTNU Curated (59 up, 4 down); PMID 10454570, 11774399, 8570190, 11115541, 8123597, 16393986, 21567400, 10942386 and 52 more
- CLDN4 (claudin 4): ExTRI2 (4 up, 1 down); PMID 27424491, 37186068, 34449209
- BCL2L1: ExTRI2, TRRUST, NTNU Curated (17 up, 3 down); PMID 16911523, 11332715, 15789036, 11278399, 25684043, 20507983, 29262633, 29725459 and 12 more
- PLCG1: ExTRI2 (2 up, 0 down); PMID 28100486, 19538471
- HAMP: ExTRI2, NTNU Curated (6 up, 3 down); PMID 23580428, 29217822, 25151311, 26343458, 17689119, 38125029, 35408955, 26807955
- PRG4: ExTRI2; PMID 33301961
- MMP13: ExTRI2, TRRUST, TFactS, SIGNOR, GEREDB, NTNU Curated, Pavlidis2021, DoRothEA_A (129 up, 13 down); PMID 20338993, 10830307, 10891395, 10911363, 11274169, 11641401, 11689447, 11691923 and 101 more
- EGR3: ExTRI2 (2 up, 0 down); PMID 33011290
- CD19: ExTRI2; PMID 34113102
- LOXL4: ExTRI2, NTNU Curated; PMID 18586005, 23572561
- MACC1: ExTRI2 (3 up, 1 down); PMID 32670264, 28570591, 32613480, 31037159, 23800415
